Selenocysteinyl-tRNA(Sec) biosynthesis in Stenotrophomonas maltophilia (strain R551-3)

Class: Aminoacyl-tRNA biosynthesis

Sub-pathway: L-seryl-tRNA(Sec) from L-serine and tRNA(Sec)
Step 1 of 1: Serine--tRNA ligase, gene serS (Smal_2535), UniProt B4SP40, EC 6.1.1.11
  tRNA(Ser) + L-serine + ATP = L-seryl-tRNA(Ser) + AMP + diphosphate + H(+) [RHEA:12292]
  tRNA(Sec) + L-serine + ATP = L-seryl-tRNA(Sec) + AMP + diphosphate + H(+) [RHEA:42580]
  Location: Cytoplasm
  Evidence for the pathway: by sequence model
